Mannan (cpd27491) in ModelSEED biochemistry

formula C24H40O21R2, charge 0; SMILES *O[C@@H]1O[C@H](CO)[C@@H](O[C@@H]2O[C@H](CO)[C@@H](O[C@@H]3O[C@H](CO)[C@@H](O[C@@H]4O[C@H](CO)[C@@H](O*)[C@H](O)[C@@H]4O)[C@H](O)[C@@H]3O)[C@H](O)[C@@H]2O)[C@H](O)[C@@H]1O

Synonyms: 1-4-Mannan; a beta-(1,4)-D-mannan; a beta-1,4-mannoglycan

MetaCyc 1-4-Mannan, Mannan

Formed in:
- GDP-mannose + Mannan <=> GDP + Mannan (rxn60814)
Consumed in:
- H2O + Mannan <=> mannobiose (rxn17892, EC 3.2.1.100)
- H2O + Mannan <=> 16-Alpha-D-Mannan-Backbones + MANNOSE (rxn17992, EC 3.2.1.77)
- Mannan <=> Short-Mannan (rxn17993, EC 3.2.1.78)
- H2O + Mannan <=> 2 Short-Mannan (rxn45514, EC 3.2.1.78)
- H2O + Mannan <=> 2 mannobiose (rxn47007, EC 3.2.1.100)